Curated chemical-gene interactions, Comparative Toxicogenomics Database
Organism: Cricetulus griseus

The compound results in increased phosphorylation of protein:
- PML (PMID 15093545)
- RXRA (PMID 16184197)

The compound results in increased activity of protein:
- MAP2K1 (PMID 15093545)

Interactions in context:
- U 0126 inhibits the reaction [the compound results in increased phosphorylation of and results in increased sumoylation of PML protein] (PMID 15093545)

Effects on cell and tissue processes:
- the compound results in increased apoptotic process, in CHO Cells (PMID 15093545)
- the compound affects cellular response to UV-B, in CHO Cells (PMID 33562002)
- [the compound affects cellular response to UV-B] which results in decreased DNA modification, in CHO Cells (PMID 33562002)
- [the compound affects cellular response to UV-B] which results in decreased nucleotide-excision repair, in CHO Cells (PMID 33562002)
- [[the compound affects cellular response to UV-B] which results in decreased nucleotide-excision repair] which results in increased abundance of Pyrimidine Dimers, in CHO Cells (PMID 33562002)
- [the compound affects cellular response to UV-B] which results in increased positive regulation of apoptotic process, in CHO Cells (PMID 33562002)
- the compound results in increased positive regulation of protein sumoylation, in CHO Cells (PMID 26060329)
- SUMO1 protein mutant form promotes the reaction [the compound results in increased positive regulation of protein sumoylation], in CHO Cells (PMID 26060329)
- SUMO2 protein mutant form promotes the reaction [the compound results in increased positive regulation of protein sumoylation], in CHO Cells (PMID 26060329)

Compound: Arsenic Trioxide (MeSH D000077237)
